ERP44 (endoplasmic reticulum protein 44)
Signalling relations curated in SPIKE. Organism: Homo sapiens.

Interacts with: ITPR1 (Y2H) [PMID 15652484, 17145710]; LMAN1 (IP) [PMID 17805346]; EGFL7 (IP) [PMID 16713569]; CD40 (Y2H) [PMID 17145710, 17353931]